A glycan

## Properties
  Composition: (GlcN)1 (Man)4 (EtN)1 (P)1 (protein)1 (Ino-P)1

## Pathways
  Glycosylphosphatidylinositol (GPI)-anchor biosynthesis (map00563)

The glycan described above: (GlcN)1 (Man)4 (EtN)1 (P)1 (protein)1 (Ino-P)1
KEGG glycan G13359

## References
  Komath SS. To each its own: Mechanisms of cross-talk between GPI biosynthesis and cAMP-PKA  signaling in Candida albicans versus Saccharomyces cerevisiae. J Biol Chem 300:107444 (2024) PMID:38838772
